MNXR180061: TR_met898_c_p

Reaction: N-(indole-3-acetyl)-L-alanine [side 1] = N-(indole-3-acetyl)-L-alanine [side 2]
Mass and charge balanced. Transport between compartments.
Compounds:
- N-(indole-3-acetyl)-L-alanine (MNXM726473; chebi:71672), C13H14N2O3, charge 0, SMILES C[C@H](NC(=O)CC1=CNC2=CC=CC=C12)C(=O)O

The same reaction in each source database:
- ModelSEED rxn31819 (TR_met898_c_p): IAA-Ala [inside] = IAA-Ala [outside]
- ModelSEED rxn31821 (TR_met898_c_r): IAA-Ala [inside] = IAA-Ala [outside]
